Pathway or functional system: Archaella
Species: Bacteria and Archaea
Database: COG database 2024

Orthologous groups:
- ArlA: Archaellin (archaeal flagellin) ArlA/FlaB (COG1681; category cell motility; PMID 25699024; PDB 5O4U)
- ArlJ: Archaellum membrane component ArlJ/FlaJ (COG1955; category cell motility; PMID 25699024)
- CheF: Archaeal chemotaxis protein CheF (COG2469; category signal transduction mechanisms; PMID 35606361)
- ArlH: Archaellum ATP-binding component ArlH/FlaH (COG2874; category cell motility; PMID 25699024; PDB 4YDS)
- ArlD: Archaellum component ArlD/ArlE/FlaD/FlaE (COG3351; category cell motility; PMID 25699024, 32416640)
- ArlC: Archaellum component ArlC/FlaC (COG3352; category cell motility; PMID 25699024, 32416640)
- ArlF: Archaellum component ArlF, ArlF/FlaF/FlaG flagellin family (COG3353; category cell motility; PMID 25699024)
- ArlG: Archaellum component ArlG, ArlG/FlaF/FlaG flagellin family (COG3354; category cell motility; PMID 25699024)
- AbfR1: Transcriptional regulator of archaellar biosynthesis and archaeal biofilm formation AfbR (COG3355; category transcription, cell motility; PMID 23657363; PDB 2D1H)
- EarA: Transcriptional regulator of archaellum operon (COG3373; category transcription, cell motility; PMID 27314758)
- ArnR: Transcriptional regulator of archaellar expression ArnR (COG4742; category transcription, cell motility; PMID 23461567, 25699024)
- ArlK: Pre-archaellin peptidase ArlK/FlaK/PibD, includes N-terminal A24 peptidase domain (COG6082; category cell motility; PMID 25699024, 37334237; PDB 3S0X)
- TbsP: Regulator of haloarchaeal motility, adhesion and cell morphology (COG6084; category transcription, cell motility; PMID 38204420)
- ArlX: Archaellum component ArlX/FlaX, crenarchaea-specific (COG6090; category cell motility; PMID 22081969, 24103130, 26508112)
